(S)-allantoin degradation in Escherichia coli O127:H6 (strain E2348/69 / EPEC)

Class: Nitrogen metabolism

Member: Ureidoglycolate lyase, gene allA (E2348C_0439), UniProt B7UKI3, EC 4.3.2.3
  (S)-ureidoglycolate = urea + glyoxylate [RHEA:11304]
  Cofactors: Ni(2+)
  Evidence for the pathway: by sequence model

Sub-pathway: allantoate from (S)-allantoin
Step 1 of 1: Allantoinase, gene allB (E2348C_0445), UniProt B7UKI9, EC 3.5.2.5
  (S)-allantoin + H2O = allantoate + H(+) [RHEA:17029]
  Cofactors: Zn(2+)
  Function: Catalyzes the conversion of allantoin (5-ureidohydantoin) to allantoic acid by hydrolytic cleavage of the five-member hydantoin ring.
  Evidence for the pathway: by sequence model
